A KEGG ortholog group

## Pathways
* Chagas disease (map05142)

## Functional classification
* KEGG Orthology (KO) > Brite Hierarchies > Protein families: metabolism > Peptidases and inhibitors
* KEGG Orthology (KO) > Brite Hierarchies > Protein families: genetic information processing > Chaperones and folding catalysts
* Enzymes > 3. Hydrolases > 3.4  Acting on peptide bonds (peptidases) > 3.4.22  Cysteine endopeptidases > 3.4.22.51  this ortholog
* Peptidases and inhibitors > Cysteine peptidases > Family C1: papain family
* Chaperones and folding catalysts > Intramolecular chaperones > Papain family

This ortholog is cruzipain.
KEGG ortholog K08571
EC: 3.4.22.51

## References
* Jose Cazzulo J et al. The major cysteine proteinase of Trypanosoma cruzi: a valid target for chemotherapy of Chagas disease. Curr Pharm Des 7:1143-56 (2001) doi:10.2174/1381612013397528
